Caption: Dietary choline supports the production of phosphatidylcholine (PC) and VLDL export from hepatocytes through two pathways; (1) Choline provides direct support for the CDP-choline pathway, in which choline is incorporated into the choline headgroup of PC, and (2) Choline indirectly supports PC synthesis by the phosphatidylethanolamine N-transferase pathway, in which choline is oxidized to betaine, a methyl donor that increases the availability of labile methyl groups for the trimethylation of phosphatidylethanolamine to PC. (3) PC produced through the PEMT and CDP-choline pathways supports the formation and secretion of VLDL. (4) When choline intake is insufficient to maintain PC synthesis, VLDL synthesis and export are impaired (indicated by red hash marks), resulting in triacylglycerol accumulations in the form of lipid droplets.
Paper: Choline Supplementation Prevents a Hallmark Disturbance of Kwashiorkor in Weanling Mice Fed a Maize Vegetable Diet: Hepatic Steatosis of Undernutrition. Thaddaeus May, et al. Nutrients. 2018 May;10(5):653. PMC5986532, F5
Pathway figure: Choline Supplementation Prevents a Hallmark Disturbance of Kwashiorkor in Weanling Mice Fed a Maize Vegetable Diet: Hepatic Steatosis of Undernutrition
